Synergistic Apoptosis-Inducing Effects on A375 Human Melanoma Cells of Natural Borneol and Curcumin
Synergistic Apoptosis-Inducing Effects on A375 Human Melanoma Cells of Natural Borneol and Curcumin. Jianping Chen, et al. PLoS One. 2014;9(6):e101277. PMC4074168, F7

NB increases the cellular uptake of Cur, which subsequently improves intracellular ROS generation. Overproduction of ROS leads to accumulation of DNA damage. DNA damage activates p53 pathway, which causes mitochondrial dysfunction. Mitochondrial dysfunction activates several caspase cascades, and finally leads to cell apoptosis. In addition, ROS also enhances the phosphorylation of JNK and inactivation of Akt and ERK, which enhances the p53 activation and promotes the apoptotic cascade.
